Curated chemical-gene interactions, Comparative Toxicogenomics Database
Organism: organism not stated

The compound results in decreased farnesylation of protein mutant form:
- RHOA (PMID 22028818)

The compound results in decreased geranoylation of protein:
- RHOA (PMID 22028818)

Compound: GGTI 298 (MeSH C102521)
